# uncharacterized protein
KEGG ortholog K07095

## Functional classification
* KEGG Orthology (KO) > Not Included in Pathway or Brite > Poorly characterized > Function unknown

## Genes in model organisms
* Escherichia coli K-12 MG1655: yfcE
* Bacillus subtilis subsp. subtilis 168: ysnB
* Pseudomonas aeruginosa PAO1: PA0351

## Cross-references
* COG: COG0622
